MNXR140946: RXN0-6944.c

Reaction: 2 H(+) + 3 N-(2,3-dihydroxybenzoyl)-L-serine = N-(2,3-dihydroxybenzoyl)-L-serine trimer + 2 H2O
Mass and charge balanced.
Compounds:
- H(+) (MNXM1; mnx:PROTON), H, charge 1, SMILES [H+]
- N-(2,3-dihydroxybenzoyl)-L-serine (MNXM729151; chebi:58154), C10H10NO6, charge -1, SMILES O=C(N[C@@H](CO)C(=O)[O-])C1=CC=CC(O)=C1O
- N-(2,3-dihydroxybenzoyl)-L-serine trimer (MNXM9396; chebi:143020), C30H28N3O16, charge -1, SMILES O=C(N[C@@H](COC(=O)[C@H](COC(=O)[C@H](CO)NC(=O)C1=C(O)C(O)=CC=C1)NC(=O)C1=C(O)C(O)=CC=C1)C(=O)[O-])C1=C(O)C(O)=CC=C1
- H2O (WATER; mnx:WATER), H2O, charge 0, SMILES [H]O[H]

The same reaction in each source database:
- MetaCyc RXN0-6944: N-(2,3-dihydroxybenzoyl)-L-serine trimer + 2 H2O => 3 N-(2,3-dihydroxybenzoyl)-L-serine + 2 H+
- ModelSEED rxn26462 (RXN0-6944.c): 2 H2O + (2,3-dihydroxybenzoylserine)3 = 2 H+ + 3 2,3-Dihydroxy-N-benzoyl-L-serine
